D-aspartate ligase
EC 6.3.1.12
Class: Ligases > Forming carbon-nitrogen bonds > Acid-D-ammonia (or amine) ligases (amide synthases)
Systematic name: D-aspartate:[beta-GlcNAc-(1->4)-Mur2Ac(oyl-L-Ala-gamma-D-Glu-L-Lys-D-Ala-D-Ala)]n ligase (ADP-forming)
Also called: Aslfm; UDP-MurNAc-pentapeptide:D-aspartate ligase; D-aspartic acid-activating enzyme

## Reaction
- ATP + D-aspartate + [beta-GlcNAc-(1->4)-Mur2Ac(oyl-L-Ala-gamma-D-Glu-L-Lys-D-Ala-D-Ala)]n = [beta-GlcNAc-(1->4)-Mur2Ac(oyl-L-Ala-gamma-D-Glu-6-N-(beta-D-Asp)-L-Lys-D-Ala-D-Ala)]n + ADP + phosphate

## Reactions in KEGG
- ATP + D-Aspartate + [beta-GlcNAc-(1->4)-Mur2Ac(oyl-L-Ala-gamma-D-Glu-L-Lys-D-Ala-D-Ala)]n <=> [beta-GlcNAc-(1->4)-Mur2Ac(oyl-L-Ala-gamma-D-Glu-6-N-(beta-D-Asp)-L-Lys-D-Ala-D-Ala)]n + ADP + Orthophosphate (R09590)

## Substrates
- ATP; D-aspartate; [beta-GlcNAc-(1->4)-Mur2Ac(oyl-L-Ala-gamma-D-Glu-L-Lys-D-Ala-D-Ala)]n

## Products
- [beta-GlcNAc-(1->4)-Mur2Ac(oyl-L-Ala-gamma-D-Glu-6-N-(beta-D-Asp)-L-Lys-D-Ala-D-Ala)]n; ADP; phosphate

## Comment
- This enzyme forms part of the peptidoglycan assembly pathway of Gram-positive bacteria grown in medium containing D-Asp. Normally, the side chains the acylate the 6-amino group of the L-lysine residue contain L-Ala-L-Ala but these amino acids are replaced by D-Asp when D-Asp is included in the medium. Hybrid chains containing L-Ala-D-Asp, L-Ala-L-Ala-D-Asp or D-Asp-L-Ala are not formed [4]. The enzyme belongs in the ATP-grasp protein superfamily [3,4]. The enzyme is highly specific for D-aspartate, as L-aspartate, D-glutamate, D-alanine, D-iso-asparagine and D-malic acid are not substrates [4]. In Enterococcus faecium, the substrate D-aspartate is produced by EC 5.1.1.13, aspartate racemase [4]

## Orthologs
- D-aspartate ligase (asl, K17810)

## History
- EC 6.3.1.12 created 2006

## References
- Staudenbauer W and Strominger JL. Activation of D-aspartic acid for incorporation into peptidoglycan. J Biol Chem 247:5095-102 (1972) PMID:4262567
- Staudenbauer W et al. Further studies of the D-aspartic acid-activating enzyme of Streptococcus faecalis and its attachment to the membrane. J Biol Chem 247:5289-96 (1972) PMID:4626717
- Galperin MY and Koonin EV. A diverse superfamily of enzymes with ATP-dependent carboxylate-amine/thiol ligase activity. Protein Sci 6:2639-43 (1997) PMID:9416615
- Bellais S et al. Aslfm, the D-aspartate ligase responsible for the addition of D-aspartic acid onto the peptidoglycan precursor of Enterococcus faecium. J Biol Chem 281:11586-94 (2006) PMID:16510449
